phorbol-12-myristate
Homo sapiens, Comparative Toxicogenomics Database, MeSH C119222

Phorbol-12-myristate results in increased activity of protein:
- CFTR (PMID 15229107)

Interactions in context:
- [Calcimycin co-treated with phorbol-12-myristate] results in increased expression of CXCL8 protein (PMID 12789233)
- phorbol-12-myristate promotes the reaction [ESRRA protein binds to and results in increased expression of TFF1 mRNA] (PMID 16024613)
- [Calcimycin co-treated with phorbol-12-myristate] results in increased expression of IL13 protein (PMID 12789233)
- fisetin inhibits the reaction [[Calcimycin co-treated with phorbol-12-myristate] results in increased expression of IL13 protein] (PMID 12789233)
- [Calcimycin co-treated with phorbol-12-myristate] results in increased expression of IL4 protein (PMID 12789233)
- fisetin inhibits the reaction [[Calcimycin co-treated with phorbol-12-myristate] results in increased expression of IL4 protein] (PMID 12789233)
- [Calcimycin co-treated with phorbol-12-myristate] results in increased expression of IL5 protein (PMID 12789233)
- fisetin inhibits the reaction [[Calcimycin co-treated with phorbol-12-myristate] results in increased expression of IL5 protein] (PMID 12789233)
- [Calcimycin co-treated with phorbol-12-myristate] results in increased expression of IL6 protein (PMID 12789233)
